NLRP1 (NLR family, pyrin domain containing 1)
Signalling relations curated in SPIKE. Organism: Homo sapiens.

Member of: apoptosome (complex); Inflammasome (complex)
Downstream: NLRP1 activates (+) CASP5 by physical interaction [Martinon 2002, PMID 12191486]
Downstream: NLRP1 activates (+) apoptosome by physical interaction, acting on CYCS [Cecconi 2001, PMID 11706994]
Interacts with: PYCARD (IP) [PMID 11250163, 17418785]; PSMC5 (IP) [PMID 17418785]; BCL2L1 (IP) [PMID 17418785]